Organism: Streptococcus mutans serotype c (strain ATCC 700610 / UA159)

Member: Elongation factor P, gene efp (SMU_1847), UniProt Q8DSE7
  Location: Cytoplasm
  Function: Involved in peptide bond synthesis. Stimulates efficient translation and peptide-bond synthesis on native or reconstituted 70S ribosomes in vitro. Probably functions indirectly by altering the affinity of the ribosome for aminoacyl-tRNA, thus increasing their reactivity as acceptors for peptidyl transferase.
  Evidence for the pathway: by sequence model

Pathway: polypeptide chain elongation (protein biosynthesis) in Streptococcus mutans serotype c (strain ATCC 700610 / UA159).
